Curated chemical-gene interactions, Comparative Toxicogenomics Database
Organism: Homo sapiens

Interactions in context:
- [[Volatile Organic Compounds results in increased abundance of Styrene] which results in increased abundance of the compound] which results in increased expression of ALPL protein (PMID 34668566)
- CYP2E1 polymorphism affects the metabolism of [the compound co-treated with phenylglyoxylic acid] (PMID 25562543)
- EPHX1 polymorphism affects the metabolism of [the compound co-treated with phenylglyoxylic acid] (PMID 25562543)

Compound: mandelic acid (MeSH C037938)
